Organism: Homo sapiens
EC: 2.1.1.67

Reactions catalysed
Mercaptopurine + S-Adenosylmethionine => S-Adenosylhomocysteine + 6-Methylmercaptopurine
6-methylmercaptopurine riboside => 6-Mercaptopurine riboside
6-Thioinosine-5'-monophosphate + S-Adenosylmethionine => 6-Methylthiopurine 5'-monophosphate ribonucleotide + S-Adenosylhomocysteine
6-Thioguanosine monophosphate + S-Adenosylmethionine => Methyl-thioguanosine monophosphate + S-Adenosylhomocysteine
6-Mercaptopurine riboside + S-Adenosylmethionine => 6-methylmercaptopurine riboside + S-Adenosylhomocysteine

Function
Catalyzes the S-methylation of thiopurine drugs such as 6-mercaptopurine.

Enzyme or complex: Thiopurine S-methyltransferase (TPMT, UniProt P51580)